GAGE1 (Homo sapiens): relations recorded in Comparative Toxicogenomics Database

GAGE1 is affected by aripiprazole [PMID 31476115]; benzo[a]pyrene [PMID 27901495]; ozone [PMID 31476115].